Biotransformation rule bt0147: Alkylphosphonate -> R-CH3 + Phosphate (EAWAG-BBD)

Dimethylphosphinate -> Methylphosphonate
Aerobic Likelihood: Neutral
EAWAG-BBD Reaction(s):
- Aminomethylphosphonic acid (AMPA) (NCP([O-])([O-])=O) + H2O => Methylamine (CN) + Pi; catalysed by C-P lyase (EC 4.99.1.-); reference: Kertesz MA, Cook AM, Leisinger T. FEMS Microbiol Rev (1994) 15(2-3): 195-215.
- Dimethylphosphinate (CP(C)([O-])=O) + H2O => Methylphosphonate (CP([O-])([O-])=O) + CH4; catalysed by C-P lyase (EC 4.99.1.-); reference: Wackett LP, Shames SL, Venditti CP, Walsh CT. J Bacteriol (1987) 169(2): 710-7.
- Glyphosate ([O-]C(=O)CNCP([O-])([O-])=O) + H2O => Sarcosine (CNCC([O-])=O) + Pi; catalysed by C-P lyase (EC 4.99.1.-); reference: Wackett LP, Shames SL, Venditti CP, Walsh CT. J Bacteriol (1987) 169(2): 710-7.
- Methylphosphonate (CP([O-])([O-])=O) + H2O => Phosphate ([O-]P([O-])([O-])=O) + CH4; catalysed by C-P lyase (EC 4.99.1.-); reference: Wackett LP, Shames SL, Venditti CP, Walsh CT. J Bacteriol (1987) 169(2): 710-7.
Comments:
This rule also handles aliphatic heterocyclic rings.
Enzymes whose known reactions match this rule in silico (enviLink): phosphonoacetaldehyde hydrolase (EC 3.11.1.1); phosphonoacetate hydrolase (EC 3.11.1.2); C-P lyase (EC 4.99.1.-).